RPS4Y1: innate immunity interactions
Curated in InnateDB. Organism: Homo sapiens.

RNF2 interacts with RPS4Y1 (physical association). coimmunoprecipitation, epithelial cell, prostate gland, PMID 24457600; affinity chromatography technology, PMID 24457600